Organism: Bacillus subtilis 168
Source: SubtiWiki

Genes in order:
1. ccdA (BSU_17930): thiol-disulfide oxidoreductase
2. yneI (BSU_17940): two-component response regulator
3. yneJ (BSU_17950): unknown

Sigma factor: sigA

Operon: ccdA to yneJ operon
